Btbd9 (MGI:MGI:1916625)
Organism: Mus musculus
Type: Gene Ontology causal activity model

Annotated activities:
- Btbd9 acts causally upstream of or within serotonin metabolic process (occurs in corpus striatum) [mutant phenotype: PMID 22678064]
- Btbd9 acts causally upstream of or within adult locomotory behavior [mutant phenotype: PMID 22678064]
- Btbd9 acts causally upstream of or within multicellular organismal-level iron ion homeostasis [mutant phenotype: PMID 22678064]
- Btbd9 acts causally upstream of or within long-term memory [mutant phenotype: PMID 22536397]
- Btbd9 acts causally upstream of or within circadian sleep/wake cycle, non-REM sleep [mutant phenotype: PMID 22678064]
- Btbd9 acts causally upstream of or within sensory perception of temperature stimulus [mutant phenotype: PMID 22678064]
- Btbd9 acts causally upstream of or within circadian behavior [mutant phenotype: PMID 22678064]
- Btbd9 acts causally upstream of or within regulation of synaptic vesicle endocytosis [mutant phenotype: PMID 22536397]